Pathway figure: Clinical Significance of Screening Differential Metabolites in Ovarian Cancer Tissue and Ascites by LC/MS
Paper: Clinical Significance of Screening Differential Metabolites in Ovarian Cancer Tissue and Ascites by LC/MS. Miao Liu, et al. Front Pharmacol. 2021;12:701487. PMC8593816, F5
Automatic matches of the figure's words to Homo sapiens gene names (unchecked): DPYD, DPYS, CNDP2, CNDP1, FADS2, ACOT2, FASN, ACSL1, ALOX5, GGT1, CYP2R1, CYP27B1, ACADM, CYP7A1, CYP11A1

Caption: Pathway analysis of differential metabolites between ovarian cancer tissue and ascites. (A) Enrichment pathway bar chart of differential metabolites in non-chemotherapy group vs chemotherapy group (left) and chemotherapy-sensitive group and chemotherapy-resistant group (right). (B) The shared pathways involved in differential metabolites and serological indicators. Orange or blue represent up-regulated or down-regulated differential metabolites, respectively. Red or green represent up-regulated or down-regulated serological indexes, respectively. (C) Network view of STRING analysis of genes related to differential metabolites (p< 0.001). (D) Proposed metabolic mechanisms associated with ovarian cancer. Red font represents the non-chemotherapy group and chemotherapy group, which is mainly involved in histidine metabolism and fatty acid β oxidation, promoting apoptosis and inhibiting metastasis. Blue font represents the chemotherapy-sensitivity group and chemotherapy-resistant group, which are mainly involved in lipid metabolism, promoting tumor proliferation and metastasis, and the occurrence of drug resistance. denote down-regulation/up-regulation.
